MNXR164197: reaction in the MetaNetX namespace

Reaction: 3 malonyl-CoA (MNXM1106093) + 4 H(+) (MNXM1) + NADPH (MNXM738702) + O-[S-(4,5-dichloropyrrole-2-carbonyl)pantetheine-4'-phosphoryl]serine residue (MNXM742329) = 3 CO2 (MNXM13) + NADP(+) (MNXM5) + 3 CoA (MNXM727276) + a 7-(4,5-dichloro-1H-pyrrol-2-yl)-3-hydroxy-5,7-dioxoheptanoyl-[PltL prolyl-carrier protein] (MNXM743998)
Mass and charge balanced.
Compounds:
- malonyl-CoA (MNXM1106093; chebi:57384), C24H33N7O19P3S, charge -5, SMILES CC(C)(COP(=O)([O-])OP(=O)([O-])OC[C@H]1O[C@@H](N2C=NC3=C2N=CN=C3N)[C@H](O)[C@@H]1OP(=O)([O-])[O-])[C@@H](O)C(=O)NCCC(=O)NCCSC(=O)CC(=O)[O-]
- H(+) (MNXM1; mnx:PROTON), H, charge 1, SMILES [H+]
- NADPH (MNXM738702; chebi:57783), C21H26N7O17P3, charge -4, SMILES NC(=O)C1=CN([C@@H]2O[C@H](COP(=O)([O-])OP(=O)([O-])OC[C@H]3O[C@@H](N4C=NC5=C4N=CN=C5N)[C@H](OP(=O)([O-])[O-])[C@@H]3O)[C@@H](O)[C@H]2O)C=CC1
- O-[S-(4,5-dichloropyrrole-2-carbonyl)pantetheine-4'-phosphoryl]serine residue (MNXM742329; chebi:140219), C19H26Cl2N4O9PS*2, charge -1, SMILES [*]N[C@@H](COP(=O)([O-])OCC(C)(C)[C@@H](O)C(=O)NCCC(=O)NCCSC(=O)C1=CC(Cl)=C(Cl)N1)C([*])=O
- CO2 (MNXM13; chebi:16526), CO2, charge 0, SMILES O=C=O
- NADP(+) (MNXM5; chebi:58349), C21H25N7O17P3, charge -3, SMILES NC(=O)C1=CC=C[N+]([C@@H]2O[C@H](COP(=O)([O-])OP(=O)([O-])OC[C@H]3O[C@@H](N4C=NC5=C4N=CN=C5N)[C@H](OP(=O)([O-])[O-])[C@@H]3O)[C@@H](O)[C@H]2O)=C1
- CoA (MNXM727276; chebi:57287), C21H32N7O16P3S, charge -4, SMILES CC(C)(COP(=O)([O-])OP(=O)([O-])OC[C@H]1O[C@@H](N2C=NC3=C2N=CN=C3N)[C@H](O)[C@@H]1OP(=O)([O-])[O-])[C@@H](O)C(=O)NCCC(=O)NCCS
- a 7-(4,5-dichloro-1H-pyrrol-2-yl)-3-hydroxy-5,7-dioxoheptanoyl-[PltL prolyl-carrier protein] (MNXM743998; metacycM:PltL-Pre-Pyoluteorin), C25H34Cl2N4O12PS*2, charge -1, SMILES [*]N[C@@H](COP(=O)([O-])OCC(C)(C)[C@@H](O)C(=O)NCCC(=O)NCCSC(=O)CC(O)CC(=O)CC(=O)C1=CC(Cl)=C(Cl)N1)C([*])=O
EC numbers: 2.3.1

The same reaction in each source database:
- MetaCyc RXN-19083: a 4,5-dichloro-1H-pyrrole-2-carbonyl-[PltL prolyl-carrier protein] + 3 malonyl-CoA + NADPH + 4 H+ => a 7-(4,5-dichloro-1H-pyrrol-2-yl)-3-hydroxy-5,7-dioxoheptanoyl-[PltL prolyl-carrier protein] + 3 coenzyme A + NADP+ + 3 CO2
